Complex: CtBP core complex
Species: Homo sapiens
Database: CORUM
Functions: DNA binding; nucleus; DNA topological change; histone demethylase activity; negative regulation of DNA-templated transcription; chromosome organization
Disease: CtBP is implicated in tumorigenesis.
Purification: cosedimentation through density gradient; molecular sieving
Reference: PMID 12700765

Subunits (9):
- CTBP1 (C-terminal binding protein 1): C-terminal-binding protein 1
- CTBP2 (C-terminal binding protein 2): C-terminal-binding protein 2
- EHMT1 (euchromatic histone lysine methyltransferase 1): Histone-lysine N-methyltransferase EHMT1
- EHMT2 (euchromatic histone lysine methyltransferase 2): Histone-lysine N-methyltransferase EHMT2
- HDAC1 (histone deacetylase 1): Histone deacetylase 1
- HDAC2 (histone deacetylase 2): Histone deacetylase 2
- KDM1A (lysine demethylase 1A): Lysine-specific histone demethylase 1A
- RCOR1 (REST corepressor 1): REST corepressor 1
- ZEB1 (zinc finger E-box binding homeobox 1): Zinc finger E-box-binding homeobox 1
